# SLC7A1
Organism: Homo sapiens
Protein name: High affinity cationic amino acid transporter 1

Ligands in cell-cell communication lists:
1. L-Arginine: listed by MEBOCOST, MetaLinksDB; metabolite transporter; metabolite activation; score 954; PMID 33209975, 17325243, 33639836, 23831616, 22144986, 19067360
2. CCL4 (C-C motif chemokine 4): listed by CellPhoneDB (via LIANA)
3. CSF1 (Macrophage colony-stimulating factor 1): listed by CellPhoneDB (via LIANA)
4. L-Lysine: listed by MEBOCOST; metabolite transporter
5. Ornithine: listed by MEBOCOST; metabolite transporter